A biochemical reaction

## Equation
(S)-2-Hydroxyglutarate + Quinone <=> 2-Oxoglutarate + Hydroquinone

## Compounds
- 2-Oxoglutarate (C00026, C5H6O5)
- (S)-2-Hydroxyglutarate (C03196, C5H8O5)
- Quinone (C15602)
- Hydroquinone (C15603)

## Substrate-product pairs
- 2-Oxoglutarate / (S)-2-Hydroxyglutarate (RC00031)

## Pathways
- Lysine degradation (map00310)
- Metabolic pathways (map01100)
- Microbial metabolism in diverse environments (map01120)

## Modules
- Lysine degradation, bacteria, L-lysine => succinate (M00956)
- Lysine degradation, bacteria, L-lysine => glutarate => succinate/acetyl-CoA (M00957)

The reaction described above: (S)-2-hydroxyglutarate:quinone oxidoreductase
KEGG reaction R12217

## Enzymes
- (S)-2-hydroxyglutarate dehydrogenase (EC 1.1.5.13)

## Orthologs
- (S)-2-hydroxyglutarate dehydrogenase (lhgO, K15736): E. coli lhgD

## Cross-references
- RHEA: 58667
